RHEA:20261: 3,5,7-trioxododecanoyl-CoA = olivetol + CO2 + CoA

Participants:
- 3,5,7-trioxododecanoyl-CoA [3,5,7-trioxododecanoyl-CoA(4−)]: CHEBI:66957; formula C33H48N7O20P3S, charge -4; SMILES CCCCCC(=O)CC(=O)CC(=O)CC(=O)SCCNC(=O)CCNC(=O)[C@H](O)C(C)(C)COP(=O)([O-])OP(=O)([O-])OC[C@H]1O[C@@H](n2cnc3c(N)ncnc32)[C@H](O)[C@@H]1OP(=O)([O-])[O-]
- olivetol: CHEBI:66960; formula C11H16O2, charge 0; SMILES CCCCCc1cc(O)cc(O)c1
- CO2 [carbon dioxide]: CHEBI:16526; formula CO2, charge 0; SMILES O=C=O
- CoA [coenzyme A(4−)]: CHEBI:57287; formula C21H32N7O16P3S, charge -4; SMILES CC(C)(COP(=O)([O-])OP(=O)([O-])OC[C@H]1O[C@@H](n2cnc3c(N)ncnc32)[C@H](O)[C@@H]1OP(=O)([O-])[O-])[C@@H](O)C(=O)NCCC(=O)NCCS
Reaction SMILES (left to right): CCCCCC(=O)CC(=O)CC(=O)CC(=O)SCCNC(=O)CCNC(=O)[C@H](O)C(C)(C)COP(=O)([O-])OP(=O)([O-])OC[C@H]1O[C@@H](N2C=NC3=C2N=CN=C3N)[C@H](O)[C@@H]1OP(=O)([O-])[O-]>>CCCCCC1=CC(O)=CC(O)=C1.O=C=O.CC(C)(COP(=O)([O-])OP(=O)([O-])OC[C@H]1O[C@@H](N2C=NC3=C2N=CN=C3N)[C@H](O)[C@@H]1OP(=O)([O-])[O-])[C@@H](O)C(=O)NCCC(=O)NCCS
Status: approved, chemically balanced.
Cross-references: MetaCyc RXN-13666

Enzymes curated in Swiss-Prot (1 proteins, 1 organisms):
- Cannabis sativa (Hemp) (Marijuana): OLS, 3,5,7-trioxododecanoyl-CoA synthase (B1Q2B6; physiological direction left-to-right; experimental; PMID:19454282)

Literature: PMID:22802619, PMID:31605668, PMID:19454282
